MNXR159728: L Aminoacid acyltransferase

Reaction: N Acetylmethionine sulfoximine (MNXM1092516) + CoA (MNXM727276) = Methionine sulfoximine (MNXM1093398) + acetyl-CoA (MNXM1104266)
Not balanced or not checked.
Compounds:
- N Acetylmethionine sulfoximine (MNXM1092516; biggM:acmtsoxin)
- CoA (MNXM727276; chebi:57287), C21H32N7O16P3S, charge -4, SMILES CC(C)(COP(=O)([O-])OP(=O)([O-])OC[C@H]1O[C@@H](N2C=NC3=C2N=CN=C3N)[C@H](O)[C@@H]1OP(=O)([O-])[O-])[C@@H](O)C(=O)NCCC(=O)NCCS
- Methionine sulfoximine (MNXM1093398; biggM:mtsoxin)
- acetyl-CoA (MNXM1104266; chebi:57288), C23H34N7O17P3S, charge -4, SMILES CC(=O)SCCNC(=O)CCNC(=O)[C@H](O)C(C)(C)COP(=O)([O-])OP(=O)([O-])OC[C@H]1O[C@@H](N2C=NC3=C2N=CN=C3N)[C@H](O)[C@@H]1OP(=O)([O-])[O-]

The same reaction in each source database:
- BiGG MTSOXINACT (L Aminoacid acyltransferase): Coenzyme A + H+ + N Acetylmethionine sulfoximine = Acetyl-CoA + Methionine sulfoximine
